Relations of Homo sapiens TMEM38A in Comparative Toxicogenomics Database, through Pathway Commons
Gene-to-gene relations here were derived automatically, often by joining two papers through a shared chemical. They need not mean that one gene acts on the other.

TMEM38A has its expression controlled by INS [PMID 28628672]; TGFB1 [PMID 30165855].
TMEM38A is affected by 17beta-estradiol [PMID 30165855]; 3-isobutyl-1-methyl-7H-xanthine [PMID 28628672]; Delta(9)-tetrahydrocannabinol [PMID 29691375]; Lactic Acid [PMID 30851411]; N(alpha)-methyl-L-tryptophan [PMID 31054353]; Vincristine [PMID 23649840]; aldehyde [PMID 25014914]; all-trans-retinoic acid [PMID 33167477]; aristolochic acid A [PMID 33212167]; bisphenol A [PMID 28628672]; butanal [PMID 26079696]; cadmium dichloride [PMID 26472689]; clothianidin [PMID 29044138]; dexamethasone [PMID 28628672]; diazinon [PMID 22964155]; formaldehyde [PMID 23649840]; indometacin [PMID 28628672]; lead(0) [PMID 28903495]; methyl methanesulfonate [PMID 23649840]; pentanal [PMID 26079696]; propanal [PMID 26079696]; silicon dioxide [PMID 25895662]; triclosan [PMID 30510588].